MNXR194644: reaction in the MetaNetX namespace

Reaction: african-3-ene + diphosphate = (2E,6E)-farnesyl diphosphate
Mass and charge balanced.
Compounds:
- african-3-ene (MNXM1128678; chebi:167380), C15H24, charge 0, SMILES CC1=CC[C@@H]2[C@@H]1CC(C)(C)C[C@H]1C[C@]12C
- diphosphate (MNXM11; chebi:33019), HO7P2, charge -3, SMILES [H]OP(=O)([O-])OP(=O)([O-])[O-]
- (2E,6E)-farnesyl diphosphate (MNXM1363833; chebi:175763), C15H25O7P2, charge -3, SMILES CC(C)=CCC/C(C)=C/CC/C(C)=C/COP(=O)([O-])OP(=O)([O-])[O-]

The same reaction in each source database:
- Rhea 66648: (2E,6E)-farnesyl diphosphate = african-3-ene + diphosphate
